Organism: Bos taurus
Type: enzyme
General function: Replication, recombination and repair

## Associated metabolites
trans-Aconitic acid

Protein: RECQL4 protein (gene RECQL4, UniProt A5D786, BMDBP01716)